MNXR157344: Fatty Acid Beta Oxidation (C14->C14Oh), Mitochondrial

Reaction: tetradecanoyl-CoA + FAD + H2O = (3S)-hydroxytetradecanoyl-CoA + FADH2 + 2 H(+)
Mass and charge balanced.

The same reaction in each source database:
- BiGG FAOXC14C14OHm (Fatty Acid Beta Oxidation (C14->C14Oh), Mitochondrial): Flavin adenine dinucleotide reduced + (S)-3-Hydroxytetradecanoyl-CoA = Flavin adenine dinucleotide oxidized + H2O H2O + Tetradecanoyl-CoA (n-C14:0CoA)
- VMH FAOXC14C14OHm: Water + Flavin adenine dinucleotide oxidized + Tetradecanoyl-CoA (n-C14:0CoA) => Flavin adenine dinucleotide reduced + (S)-3-Hydroxytetradecanoyl-CoA
